Glycerophospholipid metabolism in Geobacter sulfurreducens (strain ATCC 51573 / DSM 12127 / PCA)

Class: Membrane lipid metabolism

Member: Glycerol-3-phosphate dehydrogenase [NAD(P)+], gene gpsA (GSU0006), UniProt P61740, EC 1.1.1.94
  dihydroxyacetone phosphate + NADH + H(+) => sn-glycerol 3-phosphate + NAD(+) [RHEA:11092]
  dihydroxyacetone phosphate + NADPH + H(+) => sn-glycerol 3-phosphate + NADP(+) [RHEA:11096]
  Location: Cytoplasm
  Function: Catalyzes the reduction of the glycolytic intermediate dihydroxyacetone phosphate (DHAP) to sn-glycerol 3-phosphate (G3P), the key precursor for phospholipid synthesis.
  Evidence for the pathway: by sequence model
